Protein ubiquitination in Papio anubis (Olive baboon)

Class: Protein modification

Member: Tripartite motif-containing protein 5, gene TRIM5, UniProt Q5D7J2, EC 2.3.2.27
  S-ubiquitinyl-[E2 ubiquitin-conjugating enzyme]-L-cysteine + [acceptor protein]-L-lysine = [E2 ubiquitin-conjugating enzyme]-L-cysteine + N(6)-ubiquitinyl-[acceptor protein]-L-lysine.
  Location: Cytoplasm. Nucleus
